Possible Homo sapiens genes, matched automatically to the figure's text: APP, SUCLA2, MAL, MRTFA, TIRAP, GSTZ1, ERVW-1, ERVK-20, ERVK-18, ERVK-32, TRE-TTC3-1, TREH, ATP8A2, NTSR1, MTG1, ABCB6

Caption: Evolutionary basis of α-glucan chemistry and metabolic pathway diversity. Schematics depict an exercise based on different aspects and models for the evolution of metabolic pathways onto α-glucan metabolism. (A) Hypothetical scenario for the divergent evolution of one gene into three enzymes with different functions. Considering organisms with a coding gene (grey arrow) for an enzyme responsible for processing an α-glucoside A into B. Due to gene cumulative mutations and selection by environmental pressure (in the same or different organisms) the enzyme gene diverges into three distinct gene/enzymes (red arrows and boxes), with a different active site suited for different cellular functions involving α-glucosyl bond processing. Over time, these mutations became fixed in the population, creating three distinct enzyme lineages. This case may reflect the diversification of the GH13 family into different functions. (B) Hypothetical case of convergent evolution, involving three different species of bacteria that live in similar environments where the processing of an α-glucan provides an adaptive advantage to survive. Each species had evolved independently and contained genes (grey arrows with different red hatching) that do not share a recent common ancestor, encoding enzymes responsible for processing unrelated α-glucosides. The selection of mutations in these three genes converges on enzymes with the same function. This case may reflect the convergence of enzymes from GH13, GH77, and GH57 families into enzymes 4-α-glucanotransferase (EC 2.4.1.25). (C) A speculative scenario of an anterograde evolution pathway581 in which an organism utilizes a branched α-glucans using a gene/enzyme (red arrow and box) that processes the substrate in linear chains to be able to harvest it. An event of gene duplication and posterior divergence results in a second gene/enzyme (pink arrow and box) that processes the linear α-glucan into maltose, providing an advantage due, i.e., cluster to the same operon for utilization of nutrients. The same process repeats to acquire a gene/enzyme (purple) to transform maltose into trehalose, reaching a more efficient way to produce the functional disaccharide. (D) Speculative scenario of retrograde evolution575 where an extracellular α-glucan is critical for survival, which can be produced by an organism gene/enzyme (red arrow and box) from oligosaccharides obtained from the environment. An undergoing depletion of the disaccharide generates the selection, under growing pressure, of a new gene/enzyme (pink arrow and box) originated by gene duplication and divergence, that can synthesize oligosaccharides from disaccharides available in the environment. The same process repeats to acquire a gene/enzyme (purple) to generate disaccharides from monosaccharides. (E) A hypothetical case of an ancestral gene encoding promiscuous enzyme (blue arrow and hexagon),582,583 i.e., an NSPase produces different sugar donors NDP-glucose. The enzyme through gene duplication and subsequent divergence evolves into three differentiated enzymes (light, medium, and dark blue arrow and hexagons) with higher specificity to synthesize ADP-glucose, UDP-glucose, and GDP-glucose. (F) The differentiation of promiscuous enzymes recruited in an ancestral pathway (blue hexagon, and yellow circle) under gene duplication and subsequent divergence can lead to the arrangement of specific enzymes into different pathways “patchwork”. (G) Hypothetical enzyme-substrate co-evolution involving an enzyme (yellow circle) that synthesizes a linear α-glucan in a pathway comprising a second enzyme (red box) to generate branched α-glucans. Eventual errors or promiscuity lead the first enzyme to generate the byproduct maltose 1-phosphate. In a second moment, the new metabolite scaffolds the evolution of a specific enzyme (salmon circle). A higher level of maltose 1-phosphate is removed by unspecific enzymes by oligomerization. In a third moment, the enzyme (pink box) is recruited and evolves to catalyze such reaction specifically
Paper: Architecture,
Function, Regulation, and Evolution
of α-Glucans Metabolic Enzymes in Prokaryotes. Javier O. Cifuente, et al. Chem Rev. 2024 Apr 24;124(8). PMC11046441, F17
Pathway figure: Evolutionary basis of
Alpha-glucan chemistry and metabolic pathway
diversity
